biotin biosynthesis II

Organisms with evidence: Bacillus subtilis subsp. subtilis str. 168, Lysinibacillus sphaericus, Escherichia coli str. K-12 substr. MG1655, Bacillus subtilis, Arabidopsis thaliana, Synechocystis sp. PCC 6803
Source: MetaCyc
The source copy stores no step order; order and directions below are inferred from shared metabolites.

Reactions in order:
1. coenzyme A + pimelate + ATP => pimeloyl-CoA + diphosphate + AMP (EC 6.2.1.14; 6-CARBOXYHEXANOATE--COA-LIGASE-RXN)
   enzyme: pimeloyl-CoA synthetase, encoded by pauA (Q9ZER2)
   enzyme: 6-carboxyhexanoate-CoA ligase [Bacillus subtilis], encoded by bioW (BSU30240); cofactors: Mg2+
   enzyme: 6-carboxyhexanoate--CoA ligase [Lysinibacillus sphaericus], encoded by bioW (P22822); activated by Mg2+ (allosteric)
2. H+ + pimeloyl-CoA + L-alanine => CO2 + coenzyme A + 8-amino-7-oxononanoate (EC 2.3.1.47; 7KAPSYN-RXN)
   enzyme: 8-amino-7-oxononanoate synthase, gene not recorded (protein 8-amino-7-oxononanoate synthase monomer); cofactors: pyridoxal 5'-phosphate
   enzyme: 8-amino-7-oxononanoate synthase [Lysinibacillus sphaericus], encoded by bioF (P22806); cofactors: pyridoxal 5'-phosphate; inhibited by D-alanine (competitive)
   enzyme: 8-amino-7-oxononanoate synthase, gene not recorded
   enzyme: 8-amino-7-oxononanoate synthase [Escherichia coli], encoded by bioF (b0776); cofactors: pyridoxal 5'-phosphate; inhibited by L-cysteine, trifluoroalanine; located in cytosol
   enzyme: 8-amino-7-oxononanoate synthase [Bacillus subtilis], encoded by bioF
   enzyme: 8-amino-7-oxononanoate synthase [Arabidopsis thaliana], encoded by bioF
3. L-lysine + 8-amino-7-oxononanoate <=> (S)-2-amino-6-oxohexanoate + 7,8-diaminopelargonate (EC 2.6.1.105; RXN-14930)
   enzyme: lysine--8-amino-7-oxononanoate transaminase [Bacillus subtilis], encoded by bioK (BSU30230); cofactors: pyridoxal 5'-phosphate; located in cytosol
4. 7,8-diaminopelargonate + CO2 + ATP => dethiobiotin + phosphate + ADP + 3 H+ (EC 6.3.3.3; DETHIOBIOTIN-SYN-RXN)
   enzyme: dethiobiotin synthetase [Escherichia coli], encoded by bioD (b0778); cofactors: Mg2+; inhibited by ADP (competitive); located in cytosol
   enzyme: dethiobiotin synthetase, gene not recorded (protein dethiobiotin synthetase subunit); cofactors: Mg2+
   enzyme: dethiobiotin synthetase [Bacillus subtilis], encoded by bioD
5. S-adenosyl-L-methionine + a sulfurated [sulfur carrier] + dethiobiotin + 2 reduced [2Fe-2S] ferredoxin + H+ => an unsulfurated [sulfur carrier] + 9-mercaptodethiobiotin + 5'-deoxyadenosine + L-methionine + 2 oxidized [2Fe-2S] ferredoxin (RXN-17472)
   enzyme: biotin synthase [Bacillus subtilis], encoded by bioB
   enzyme: biotin synthase [Arabidopsis thaliana], encoded by bio2
   enzyme: biotin synthase [Synechocystis sp. PCC 6803], encoded by bioB (slr1364)
   enzyme: biotin synthase [Escherichia coli], encoded by bioB (b0775)
6. S-adenosyl-L-methionine + 9-mercaptodethiobiotin => biotin + 5'-deoxyadenosine + L-methionine + H+ (RXN-17473)
   enzyme: biotin synthase [Bacillus subtilis], encoded by bioB
   enzyme: biotin synthase [Arabidopsis thaliana], encoded by bio2
   enzyme: biotin synthase [Synechocystis sp. PCC 6803], encoded by bioB (slr1364)
   enzyme: biotin synthase [Escherichia coli], encoded by bioB (b0775)

Genes (7): pauA, bioW, bioF, bioK, bioD, bioB, bio2

Identifier: PWY-5005
Synonyms: vitamin H biosynthesis
Pathway class: Biotin Biosynthesis
Sub-pathways: 8-amino-7-oxononanoate biosynthesis III; biotin biosynthesis from 8-amino-7-oxononanoate II
Expected taxonomic range: Bacteria
Key reactions: 6-carboxyhexanoate--CoA ligase; lysine--8-amino-7-oxononanoate transaminase
